carbonyl reductase 1
KEGG ortholog K00079
Symbol: CBR1
EC: 1.1.1.184, 1.1.1.189, 1.1.1.197

## Reactions catalysed
  Prostaglandin F2alpha + NADP+ <=> Prostaglandin E2 + NADPH + H+ (R02581)
  7,8-Dihydrobiopterin + NADP+ <=> Sepiapterin + NADPH + H+ (R02975)
  6-Lactoyl-5,6,7,8-tetrahydropterin + NADP+ <=> 6-Pyruvoyltetrahydropterin + NADPH + H+ (R04285)
  4-(N-Nitrosomethylamino)-1-(3-pyridyl)-1-butanone + NADPH + H+ <=> 4-(Methylnitrosamino)-1-(3-pyridyl)-1-butanol + NADP+ (R09420)

## Pathways
  Arachidonic acid metabolism (map00590)
  Folate biosynthesis (map00790)
  Metabolism of xenobiotics by cytochrome P450 (map00980)
  Metabolic pathways (map01100)
  Chemical carcinogenesis - DNA adducts (map05204)
  Chemical carcinogenesis - reactive oxygen species (map05208)

## Functional classification
  Enzymes > 1. Oxidoreductases > 1.1  Acting on the CH-OH group of donors > 1.1.1  With NAD+ or NADP+ as acceptor > 1.1.1.184  carbonyl reductase (NADPH)
  Enzymes > 1. Oxidoreductases > 1.1  Acting on the CH-OH group of donors > 1.1.1  With NAD+ or NADP+ as acceptor > 1.1.1.189  prostaglandin-E2 9-reductase
  Enzymes > 1. Oxidoreductases > 1.1  Acting on the CH-OH group of donors > 1.1.1  With NAD+ or NADP+ as acceptor > 1.1.1.197  15-hydroxyprostaglandin dehydrogenase (NADP+)

## Genes in model organisms
  Homo sapiens (human): CBR1
  Mus musculus (house mouse): Cbr1
  Arabidopsis thaliana (thale cress): AT3G59710, AT5G51030, AT5G61830
  Rattus norvegicus (rat): Cbr1l3, Cbr1l2, Cbr1l1, Cbr1
  Danio rerio (zebrafish): cbr1l, cbr1
  Oryza sativa japonica (Japanese rice): 4326939, 4329932, 4336277

## Cross-references
  GO: 0004090 0050221 0047021

## References
  Ghosh D et al. Porcine carbonyl reductase. structural basis for a functional monomer in short chain dehydrogenases/reductases. J Biol Chem 276:18457-63 (2001) doi:10.1074/jbc.M100538200
